Reaction: Aklanonic acid methyl ester <-> Aklaviketone (SABIO-RK)
Pathways: Biosynthesis of secondary metabolites; Biosynthesis of type II polyketide products; Metabolic pathways
KEGG Reaction: R06681